Reaction: NAD+ + 1-Tetradecanol <-> NADH + H+ + Tetradecanal (SABIO-RK)

Homo sapiens: alcohol dehydrogenase (EC 1.1.1.1), ADH5 (P11766). Source: Hydrophobic anion activation of human liver chi chi alcohol dehydrogenase (PMID 2043614).
  1-Tetradecanol + NAD+ => Tetradecanal + H+ + NADH; tissue liver; cofactor Zn2+; rate law Michaelis-Menten; pH 10, 25 °C; kcat 0.01667 s^-1, concentration(NAD+) 0.0025 M, Km(1-Tetradecanol) 6e-06 M, kcat/Km(1-Tetradecanol) 2667 M^-1 s^-1